Amoxicillin
Sus scrofa, Comparative Toxicogenomics Database, MeSH D000658

Interactions in context:
- Amoxicillin inhibits the reaction [SLCO1A2 protein results in increased uptake of estrone sulfate] (PMID 31287969)
- Amoxicillin inhibits the reaction [SLCO1A2 protein results in increased uptake of Taurocholic Acid] (PMID 31287969)
- SLCO1A2 protein results in increased uptake of Amoxicillin (PMID 31287969)
